Type: synthetic organic

Targets:
CB1 receptor [CNR1] (agonist; pEC50 7.8; human; PMID 40382747)
CB1 receptor [CNR1] (agonist; pEC50 7.5; human; PMID 37903509)
CB1 receptor [CNR1] (agonist; pEC50 7.7; human; PMID 37903509)

Ligand: ADB-5'F-BUTINACA